Organism: Dendrothele bispora (strain CBS 962.96)

Member: Methyltransferase/ribosomally synthesized cyclic peptide dendrothelin A precursor dbihMA, gene dbiMA, UniProt A0A4S8L4Q5, EC 2.1.1.-
  Function: Fusion protein of the methyltransferase dbiM and the dendrothelin core peptide; part of the gene cluster that mediates the biosynthesis of dendrothelin A, a highly methylated cyclic dodecapeptide showing slight nematodicidal activity (PubMed:30204409, PubMed:33574430). Dendrothelin A derives from the C-terminus of the dbiMA protein, and it is the dbiMA protein that methylates its own C-terminus using S-adenosyl methionine (SAM) (PubMed:30204409, PubMed:33574430). The C-terminus is subsequently cleaved off and macrocyclized by the prolyloligopeptidase dbiP to give the final product (PubMed:30204409, PubMed:33574430).
  Evidence for the pathway: experimental (PMID:30204409, PMID:33574430)
Member: Prolyl oligopeptidase dbiP, gene dbiP, UniProt A0A4S8L6U5, EC 3.4.21.26
  Hydrolysis of Pro-|-Xaa >> Ala-|-Xaa in oligopeptides. PMID:33574430
  Function: Prolyl oligopeptidase; part of the gene cluster that mediates the biosynthesis of dendrothelin A, a highly methylated cyclic dodecapeptide showing slight nematodicidal activity (PubMed:33574430). Excises and catalyzes the macrocyclization of the methylated core peptide of dbiMA to yield dendrothelin A (PubMed:33574430). DbiP works in a two-step fashion with an initial cleavage at the N-terminus, followed by a second cleavage at the C-terminus of the core peptide (PubMed:33574430). According to this mechanism, the free N-terminus of the core peptide, generated by the first cleavage, attacks the covalent intermediate of the second cleavage, which results in macrocyclization of the core peptide (PubMed:33574430).
  Evidence for the pathway: curator inference (PMID:33574430)

Pathway: Mycotoxin biosynthesis in Dendrothele bispora (strain CBS 962.96).
